Organism: Homo sapiens

Causal relations, from stimulus to outcome:
STAT1 (Signal transducer and activator of transcription 1-alpha/beta) up-regulates the activity of STAT1 by binding.
  Evidence (PMID 19041276; Homo sapiens): Each STAT1 monomer becomes tyrosine phosphorylated at tyrosine 701 by the JAKs, dissociates from the receptor to form a STAT1-STAT1 homodimer which translocates to the nucleus

STAT1 represses the expression of MMP13 by transcriptional regulation (indirect).
  Evidence (PMID 17179173; Homo sapiens, chondrocyte): IFNgamma, through its receptor, activates STAT1, which binds with CBP/p300 coactivator, sequesters it from the cell system, and thus inhibits transcriptional induction of the MMP13 gene in chondrocytes.

STAT1 up-regulates the quantity of CIITA by transcriptional regulation (indirect).
  Evidence (PMID 9551976; Homo sapiens, skeletal muscle): A role for STAT1 in regulation of the CIITA promoter is shown by the rescue of IFN-gamma induction by expression of STAT1 in STAT1-defective U3A cells

STAT1 increases the expression of NOS2 by transcriptional regulation.
  Evidence (PMID 19029990; Homo sapiens): STAT1 binds as a homodimer to cis elements known as gammaactivated sequences in the promoters of the genes encoding NOS2, the MHC class II transactivator (CIITA) and IL-12, among others.

STAT1 increases the expression of SOCS1 by transcriptional regulation (indirect).
  Evidence (PMID 19482358; Homo sapiens): Socs1 expression is induced in the human keratinocytes HaCaT cell line through sequential activation of STAT1 and IRF-1

STAT1 increases the expression of CIITA by transcriptional regulation (indirect).
  Evidence (PMID 19029990; Homo sapiens, macrophage): STAT1 binds as a homodimer to cis elements known as gammaactivated sequences in the promoters of the genes encoding NOS2, the MHC class II transactivator (CIITA) and IL-12, among others.

STAT1 up-regulates M1_polarization (phenotype) (indirect).
  Evidence (PMID 19029990; Homo sapiens): STAT1 binds as a homodimer to cis elements known as gammaactivated sequences in the promoters of the genes encoding NOS2, the MHC class II transactivator (CIITA) and IL-12, among others.

STAT1 up-regulates CIITA by transcriptional regulation.
  Evidence (PMID 21576360; Homo sapiens, skeletal muscle): When IFN-γ binds to its receptor, the receptor-associated protein tyrosine kinases Janus kinase I (JAK1) and JAK2 are activated (37). This leads to the phosphorylation of STAT1, which then dimerizes, translocates to the nucleus, and activates its target promoters, including the pIV promoter of Ciita

SOCS1 (Suppressor of cytokine signaling 1) represses the expression of STAT1 by transcriptional regulation (indirect).
  Evidence (PMID 16628196; Homo sapiens): SOCS1, which is another inducible gene, not only blocks STAT1 activation but also inhibits STAT1-dependent TLR3, IRF-7, and MIP-1α.

SOCS1 down-regulates IFNG (indirect).
  Evidence (PMID 21628332; Homo sapiens): SOCS1 inhibits macrophage responses to IFN-g, and SOCS1-deficient mice develop symptoms of severe systemic autoimmune and inflammatory disease.

SOCS1 down-regulates JAK1 by binding.
  Evidence (PMID 23663276; Homo sapiens): Socs1 and socs3 target jak1 and gp130, respectively, near the plasma membrane to prevent cytoplasmic stats from being activated, whereas pias1 principally targets activated stat1 in the cell nucleus and prevents it from binding to dna.
  Evidence (PMID 11133764; Homo sapiens): Jab/socs1/ssi-1 is an il-2 induced inhibitor of il-2 signaling that functions by inhibiting jak kinase activity

SOCS1 destabilizes JAK2 by ubiquitination.
  Evidence (PMID 14522994; Homo sapiens): Shp-2 regulates socs-1-mediated janus kinase-2 ubiquitination/degradation downstream of the prolactin receptor

NOS2 (Nitric oxide synthase, inducible) up-regulates L-citrulline (small molecule) (indirect).
  Evidence (PMID 7537672; Homo sapiens): Activation with lipopolysaccharide induces macrophages to produce the enzymes arginase and nitric oxide (NO) synthase. Both enzymes use as a substrate the ammino acid L-arginine, which can be either hydrolyzed by arginase to urea and ornithine or oxidized by NO synthase to NO and citrulline

NOS2 up-regulates nitric oxide (small molecule) (indirect).
  Evidence (PMID 7537672; Homo sapiens): Activation with lipopolysaccharide induces macrophages to produce the enzymes arginase and nitric oxide (NO) synthase. Both enzymes use as a substrate the ammino acid L-arginine, which can be either hydrolyzed by arginase to urea and ornithine or oxidized by NO synthase to NO and citrulline

M1_polarization (phenotype) up-regulates IFNG (indirect).
  Evidence (PMID 32454942; Homo sapiens, macrophage): Macrophages and microglia show a high plasticity and have been arbitrarily classified into "M1" (proinflammatory) and "M2" (prorepair, anti-inflammatory) phenotypes depending on their activation state, although it is now widely accepted that this classification is hugely oversimplified, particularly for microglia, and only partially reflects the real situation. According to the M1/M2 model, M1 polarized cells are characterized by the release of proinflammatory mediators, such as TNF, IL-1β, and IFNγ

nitric oxide (small molecule) up-regulates M1_polarization (phenotype) (indirect).
  Evidence (PMID 24669294): While investigating the factors that regulate macrophage arginine metabolism, Mills and colleagues found that macrophages activated in mouse strains with Th1 and Th2 backgrounds differed qualitatively in their ability to respond to the classic stimuli IFN-γ or lipopolysaccharide (LPS) or both and defined an important metabolic difference in the pathway: M1 macrophages made the toxic nitric oxide (NO), whereas M2 macrophages made the trophic polyamines

JAK2 (Tyrosine-protein kinase JAK2) up-regulates STAT1 by phosphorylation at Tyr701 (DGPKGTGyIKTELIS).
  Evidence (PMID 15322115; Homo sapiens, HeLa cell): Phosphorylation at tyr701 by the janus family of tyrosine kinases (jak) leads to stat1 dimerization via its src homology 2 domains, exposure of a dimer-specific nuclear localization signal, and subsequent nuclear translocation.
  Evidence (PMID 7888666): We found that IL-5 induced two GAS-binding proteins in the nuclear extract from eosinophils. One of them was identified as STAT1 (p91).
  Evidence (PMID 21576360; Homo sapiens, skeletal muscle): When IFN-γ binds to its receptor, the receptor-associated protein tyrosine kinases Janus kinase I (JAK1) and JAK2 are activated (37). This leads to the phosphorylation of STAT1, which then dimerizes, translocates to the nucleus, and activates its target promoters, including the pIV promoter of Ciita

JAK2 up-regulates JAK2 by phosphorylation at Tyr868 (GSVEMCRyDPLQDNT), Tyr221 (IRAKIQDyHILTRKR), Tyr966 (QICKGMEyLGTKRYI).
  Evidence (PMID 20304997; Homo sapiens, HEK-293 cell): Tyrosines 868, 966, and 972 in the kinase domain of jak2 are autophosphorylated and required for maximal jak2 kinase activity
  Evidence (PMID 15143187; Homo sapiens, HEK-293 cell): Autophosphorylation of jak2 on tyrosines 221 and 570 regulates its activity with phosphorylation of tyrosine 221 increasing kinase activity

JAK2 up-regulates the activity of JAK2 by phosphorylation at Tyr221 (IRAKIQDyHILTRKR), Tyr637 (KFGSLDTyLKKNKNC), Tyr1007 (VLPQDKEyYKVKEPG), Tyr201 (DQTPLAIyNSISYKT), Tyr813 (NSLFTPDyELLTEND), Tyr972 (EYLGTKRyIHRDLAT).
  Evidence (PMID 15143187; Homo sapiens, HEK-293 cell): JAK2 is autophosphorylated on tyrosines 221 and 1007. tyrosines 221 and 570 in JAK2 may serve as regulatory sites in JAK2, with phosphorylation of tyrosine 221 increasing kinase activity and phosphorylation of tyrosine 570 decreasing kinase activity
  Evidence (PMID 19364823; Homo sapiens, HEK-293 cell; 16705160:The effect of Ser523 on Jak2 function was independent of Tyr570-mediated inhibition.): Analysis of in vitro autophosphorylated jak2while cytokine receptor stimulation mediates the phosphorylation of both tyr317 and tyr637, these residues oppositely regulate jak2-dependent signaling: the mutation of tyr317 enhances jak2 function, suggesting a role for the phosphorylation of tyr317 in the inhibition of jak2. Conversely, mutation of tyr637 reduces jak2 signaling, suggesting a role for the phosphorylation of this residue in the activation of jak2.
  Evidence (PMID 9111318; in vitro): Multiple autophosphorylation sites on Jak2, including Y1007 and Y1008. Activation of Jak2 catalytic activity requires phosphorylation of Y1007 in the kinase activation loop.
  Evidence (PMID 17027227; Chlorocebus aethiops, COS-7 cell): Site of Jak2 tyrosine autophosphorylation; namely, tyrosine 201. Jak2 tyrosine residue 201 was the principal mediator of SHP-2 binding as conversion of this tyrosine residue to phenylalanine abolished this interaction
  Evidence (PMID 15121872; Homo sapiens, HEK-293 cell; 16705160:The effect of Ser523 on Jak2 function was independent of Tyr570-mediated inhibition.): Tyrosine 813 is a site of jak2 autophosphorylation critical for activation of jak2 by sh2-b betawe show that phosphorylation of tyrosine 813 is required for the sh2 domain-containing adapter protein sh2-b beta to bind jak2 and to enhance the activity of jak2 and stat5b.
  Evidence (PMID 20304997; Homo sapiens, HEK-293 cell): Tyrosines 868, 966, and 972 in the kinase domain of jak2 are autophosphorylated and required for maximal jak2 kinase activity

JAK2 down-regulates the activity of JAK2 by phosphorylation at Tyr570 (VRREVGDyGQLHETE), Ser523 (GVSDVPTsPTLQRPT).
  Evidence (PMID 15143187; Homo sapiens, HEK-293 cell): JAK2 is autophosphorylated on tyrosines 221 and 1007. tyrosines 221 and 570 in JAK2 may serve as regulatory sites in JAK2, with phosphorylation of tyrosine 221 increasing kinase activity and phosphorylation of tyrosine 570 decreasing kinase activity
  Evidence (PMID 21841788; Homo sapiens): The jak2 jh2 domain functions as a negative regulator and is presumed to be a catalytically inactive pseudokinase, but the mechanism(s) for its inhibition of jak2 remains unknown. Here we show that jh2 is a dual-specificity protein kinase that phosphorylates two negative regulatory sites in jak2: ser523 and tyr570.

JAK2 acts, with unknown effect, on JAK2 by phosphorylation at Tyr1007 (VLPQDKEyYKVKEPG).
  Evidence (PMID 9111318; in vitro): Within the Jak2 kinase domain, there is a region that has considerable sequence homology to the regulatory region of the insulin receptor and contains two tyrosines, Y1007 and Y1008, that are potential regulatory sites. Y1007 and Y1008 are sites of trans- or autophosphorylation in vivo and in in vitro kinase reactions. Mutation of Y1007, or both Y1007 and Y1008, to phenylalanine essentially eliminated kinase activity, whereas mutation of Y1008 to phenylalanine had no detectable effect on kinase activity

JAK2 down-regulates JAK2 by phosphorylation at Tyr317 (TEQDLQLyCDFPNII).
  Evidence (PMID 19364823; Homo sapiens, HEK-293 cell; 16705160:the phosphorylation of Jak2 on Ser523 inhibits Jak2 activity and represents a novel mechanism for the regulation of Jak2-dependent cytokine signaling.): Analysis of in vitro autophosphorylated jak2while cytokine receptor stimulation mediates the phosphorylation of both tyr317 and tyr637, these residues oppositely regulate jak2-dependent signaling: the mutation of tyr317 enhances jak2 function, suggesting a role for the phosphorylation of tyr317 in the inhibition of jak2. Conversely, mutation of tyr637 reduces jak2 signaling, suggesting a role for the phosphorylation of this residue in the activation of jak2.

JAK2 up-regulates the activity of STAT6 by phosphorylation.
  Evidence (PMID 9852261; Homo sapiens): Stat6 activation is mediated through jak1 and jak2 tyrosine kinases.
  Evidence (PMID 18852293; Homo sapiens, macrophage): Downstream intracellular signaling from the IL-4IL-4Rc complex involves activation of the Jak1 and Jak3 kinases, phosphorylation of the Stat6 transcription factor, and activation of the insulin receptor substrate (IRS)-2 and Dok2-signaling intermediates. IL-13 initially binds to IL-13R1 with intermediate affinity, and then heterodimerizes with IL-4R. The IL-13IL-13R1IL-4R complex activates the Tyk2, Jak2, and Jak1 kinases and Stat6.

JAK2 up-regulates the activity of IFNGR2/INFGR1 (complex) by phosphorylation.
  Evidence (PMID 23898330; Homo sapiens, macrophage): In the classical model of IFNgamma signaling, dimeric IFNgamma cross-links the IFNGR1 receptor subunit that results in allosteric changes in receptor cytoplasmic domain. This results in movement of JAK2 from receptor subunit IFNGR2 to IFNGR1. The JAKs autophosphorylate and then phosphorylate IFNGR1 cytoplasmic domain. This results in binding, phosphorylation, and dimer formation of STAT1_. The dimeric STAT1_ dissociates from receptor and undergoes nuclear translocation via an intrinsic NLS for specific gene activation

IFNG (Interferon gamma) increases the expression of SOCS1 by transcriptional regulation (indirect).
  Evidence (PMID 19482358; Homo sapiens): IFN-_ induces socs1 gene expression through an inducible factor

IFNG up-regulates the activity of IFNGR2/INFGR1 (complex) by binding.
  Evidence (PMID 23898330; Homo sapiens, macrophage): In the classical model of IFNgamma signaling, dimeric IFNgamma cross-links the IFNGR1 receptor subunit that results in allosteric changes in receptor cytoplasmic domain. This results in movement of JAK2 from receptor subunit IFNGR2 to IFNGR1. The JAKs autophosphorylate and then phosphorylate IFNGR1 cytoplasmic domain. This results in binding, phosphorylation, and dimer formation of STAT1_. The dimeric STAT1_ dissociates from receptor and undergoes nuclear translocation via an intrinsic NLS for specific gene activation

JAK1 (Tyrosine-protein kinase JAK1) up-regulates the activity of STAT1 by phosphorylation at Tyr701 (DGPKGTGyIKTELIS).
  Evidence (PMID 9020188; Homo sapiens, HEK-293 cell): The stat1 and stat2 proteins are present in the cytoplasm of untreated cells;upon stimulation with ifn-g they become rapidly activated by tyrosine phosphorylation at a single site catalyzed by receptor associated jak (janus) kinases.
  Evidence (PMID 11823427; Homo sapiens, HeLa cell): The central event in cytokine_dependent transcriptional regulation is phosphorylation of STATs on a single tyrosine residue at their C_terminus (Darnell, 1997b). The reaction is catalyzed by cytokine receptor_associated tyrosine kinases of the Janus type (Jak) at the cell membrane and triggers the homo_ and heterodimerization of STAT molecules via reciprocal phosphotyrosine SH2 domain interactions
  Evidence (PMID 7657660; in vitro): Stat1 was phosphorylated at tyr 701 in jak immune complex kinase reaction. The stat1 and stat2 proteins are present in the cytoplasm of untreated cells;upon stimulation with ifn-g, They become rapidly activated by tyrosine phosphorylation at a single site catalyzed by receptor associated jak (janus) kinases.

JAK1 up-regulates STAT1 by phosphorylation.
  Evidence (PMID 21576360; Homo sapiens): When IFN-γ binds to its receptor, the receptor-associated protein tyrosine kinases Janus kinase I (JAK1) and JAK2 are activated (37). This leads to the phosphorylation of STAT1, which then dimerizes, translocates to the nucleus, and activates its target promoters, including the pIV promoter of Ciita

JAK1 up-regulates the activity of STAT6 by phosphorylation.
  Evidence (PMID 23124025; Homo sapiens, macrophage): IL-4-stimulated Stat6 activation is mediated by Jak1 whereas Tyk2 is required for Stat6 activation in IL-13-treated monocytes
  Evidence (PMID 9852261; Homo sapiens): Stat6 activation is mediated through jak1 and jak2 tyrosine kinases

JAK1 up-regulates the activity of IFNGR2/INFGR1 (complex) by phosphorylation.
  Evidence (PMID 19041276; Homo sapiens, macrophage): The activation of this signaling pathway involves the binding of IFN-g to two IFN-g receptor (IFN-gR) subunits, made up of respective IFNgR1:IFNgR2 pairs, which dimerize upon IFN-g binding to form the IFN-gR complex. Two JAKs, JAK1and JAK2,which bind to each IFN-gR subunits, respectively through their N-terminal domains, both become activated by tyrosine phosphorylation in a JAK2-dependent process.

STAT6 (Signal transducer and activator of transcription 6) down-regulates the activity of STAT1 by binding.
  Evidence (PMID 10982806; Homo sapiens, macrophage): STAT6 mediates suppression of STAT1 and NF-kB-dependent transcription by distinct mechanisms. Both processes are dependent upon the STAT6 transactivation domain and may involve sequestration of necessary but different transcriptional coactivator proteins. These two suppressive mechanisms are controlled differentially by the nature of the STAT6 DNA-binding site

STAT6 increases the expression of SOCS1 by transcriptional regulation.
  Evidence (PMID 17093501; Homo sapiens): We found that IL-4, like IFN-gamma, induces rapid de novo expression of SOCS-1 in primary macrophages. Induction of SOCS-1 gene expression by IL-4 is STAT6-dependent.

IFNGR2/INFGR1 (complex: IFNGR1, IFNGR2) up-regulates the activity of STAT1 by binding.
  Evidence (PMID 23898330; Homo sapiens): In the classical model of IFNgamma signaling, dimeric IFNgamma cross-links the IFNGR1 receptor subunit that results in allosteric changes in receptor cytoplasmic domain. This results in movement of JAK2 from receptor subunit IFNGR2 to IFNGR1. The JAKs autophosphorylate and then phosphorylate IFNGR1 cytoplasmic domain. This results in binding, phosphorylation, and dimer formation of STAT1_. The dimeric STAT1_ dissociates from receptor and undergoes nuclear translocation via an intrinsic NLS for specific gene activation

IFNGR2/INFGR1 (complex) up-regulates the activity of JAK2 by binding.
  Evidence (PMID 23898330; Homo sapiens, macrophage): In the classical model of IFNgamma signaling, dimeric IFNgamma cross-links the IFNGR1 receptor subunit that results in allosteric changes in receptor cytoplasmic domain. This results in movement of JAK2 from receptor subunit IFNGR2 to IFNGR1. The JAKs autophosphorylate and then phosphorylate IFNGR1 cytoplasmic domain. This results in binding, phosphorylation, and dimer formation of STAT1_. The dimeric STAT1_ dissociates from receptor and undergoes nuclear translocation via an intrinsic NLS for specific gene activation

Genes: CIITA, IFNG, IFNGR1, IFNGR2, JAK1, JAK2, MMP13, NOS2, SOCS1, STAT1, STAT6

Pathway: Macrophage: IFN gamma
SIGNOR pathway: SIGNOR-MacroIFNG

The inflammatory cytokine interferon gamma (IFNG) is produced following skeletal muscle injury and promotes efficient muscle healing. IFN gamma can drive macrophage polarization towards an M1 inflammatory phenotype. In particular, IFN-gamma interacts with a heterodimeric receptor, which in turn activates the JAK/STAT pathway, leading to M1 polarization of macrophages and the transcription of several downstream genes.